# Loperamide (INN)
KEGG drug D08144
Also called: Diamide (TN)

[Properties]
Formula: C29H33ClN2O2
Exact mass: 476.2231
Mol weight: 477.03

[Efficacy]
Antidiarrheal, Antiperistaltic, Opioid receptor agonist

[Targets]
OPRM1
OPRD1
OPRK1

[Pathways of the targets]
Neuroactive ligand-receptor interaction (hsa04080)

[Metabolism]
Enzyme: CYP3A4, CYP2C8
Transporter: ABCB1

[Class]
Neuropsychiatric agent
DG01564  Opioid receptor agonist
Metabolizing enzyme substrate
DG02918  CYP2C8 substrate
DG01633  CYP3A/CYP3A4 substrate
DG02913  CYP3A4 substrate
Transporter substrate
DG01665  ABCB1 substrate

[Classification]
Anatomical Therapeutic Chemical (ATC) classification > A ALIMENTARY TRACT AND METABOLISM > A07 ANTIDIARRHEALS, INTESTINAL ANTIINFLAMMATORY/ANTIINFECTIVE AGENTS > A07D ANTIPROPULSIVES > A07DA Antipropulsives > A07DA03 Loperamide
Risk category of Japanese OTC drugs > Designated second-class OTC drugs > Inorganic and organic chemicals > Loperamide
Risk category of Japanese OTC drugs > Second-class OTC drugs > Inorganic and organic chemicals > Loperamide
Drug groups > Neuropsychiatric agent > DG01564  Opioid receptor agonist > DG00092  Loperamide
Drug groups > Metabolizing enzyme substrate > DG02918  CYP2C8 substrate > DG00092  Loperamide
Drug groups > Metabolizing enzyme substrate > DG01633  CYP3A/CYP3A4 substrate > DG02913  CYP3A4 substrate > DG00092  Loperamide
Drug groups > Transporter substrate > DG01665  ABCB1 substrate > DG00092  Loperamide
Target-based classification of drugs > G Protein-coupled receptors > Rhodopsin family > Opioid > OPRM1
Target-based classification of drugs > G Protein-coupled receptors > Rhodopsin family > Opioid > OPRK1
Target-based classification of drugs > G Protein-coupled receptors > Rhodopsin family > Opioid > OPRD1
Drug metabolizing enzymes and transporters [br08309.html] > Drug metabolizing enzymes
Drug metabolizing enzymes and transporters [br08309.html] > Drug transporters
Rx-to-OTC switch list in the USA [br08315.html]

[Comment]
Same as: C07080
ATC code: A07DA03
Chemical structure group: DG00092
Product (DG00092): D00729<JP/US>

[Cross-references]
CAS: 53179-11-6
PubChem: 96024834
ChEBI: 6532
LigandBox: D08144
J-GLOBAL: J10.085D
